Hypothalamic-pituitary adrenal-axis, toll-like receptors, and macrophage polarization in pre-atherosclerotic changes induced by social isolation stress in mice
Role of hypothalamic-pituitary adrenal-axis, toll-like receptors, and macrophage polarization in pre-atherosclerotic changes induced by social isolation stress in mice. Arvin Haj-Mirzaian, et al. Sci Rep. 2021;11:19091. PMC8476494, F8

Signaling pathway involved in pre-atherosclerotic changes triggered by social isolation stress.

Automatic matches of the figure's words to Homo sapiens gene names (unchecked): TLR4, VCAM1, ICAM1
